YNCG0034W (SGD:S000006512)
Organism: Saccharomyces cerevisiae S288C
Type: Gene Ontology causal activity model

Annotated activities:
- YNCG0034W acts in translational elongation [curator inference: PMID 9023104]
- YNCG0034W has triplet codon-amino acid adaptor activity [match to sequence model: PMID 9023104]
Other statements:
- YNCG0034W (located in cytosol) [curator inference: PMID 9023104]